Sirolimus (part 1 of 3)
Mus musculus, Comparative Toxicogenomics Database, MeSH D020123

Sirolimus results in increased expression of mRNA:
- Atg4a, Atg4b, Bcl2l1, Casp3, Cdx2, Gabarap, Map1lc3b, Nanog, Pou5f1, Sox2 (PMID 21681844)
- Cenpx, Ptprc, Tax1bp1, Tgfbr3 (PMID 11355896)
- Pik3ca, Pik3cb, Pik3cd (PMID 31522336)
- Bax, Bid (PMID 19922502)
- Actb (PMID 7503980)
- Eif4e (PMID 34453960)
- Foxp3 (PMID 20844194)
- Pnpla2 (PMID 20068142)

Sirolimus results in decreased expression of mRNA:
- Cks1b, Cse1l, Nxt1, Pold2, Psma1, Psma4, Taf12, Tars1, Tgm2 (PMID 11355896)
- Cebpa, Cfd, Fas, Pparg, Srebf1 (PMID 15358118)
- Bcl2l1, Cdk1, Itgav (PMID 19922502)
- Ctsk (PMID 26369790)
- Hes1 (PMID 20038814)
- Il6 (PMID 20844194)
- Naip1 (PMID 9836529)
- Pik3cg (PMID 31522336)

Sirolimus results in decreased expression of protein:
- Bcl2l1, Cdk1, Itgav (PMID 19922502)
- Cd80, Cd86, Icam1 (PMID 12531798)
- Hes1, Jag1, Trp63 (PMID 20038814)
- Bcl2l11, Bid (PMID 18097008)
- Col2a1, Sox9 (PMID 34536393)
- Il10, Il4 (PMID 15588918)
- Myf5, Sod2 (PMID 30905858)
- Ccna2 (PMID 7503980)
- Ins1 (PMID 26563389)
- Pten (PMID 18303120)
- Sqstm1 (PMID 24238063)

Sirolimus results in increased expression of protein:
- Bax, Bid (PMID 19922502)
- Becn1, Casp3 (PMID 20358864)
- Mbp, Mpz (PMID 20739560)
- Bcl2l1 (PMID 18097008)
- Cat (PMID 30905858)
- Map1lc3b (PMID 24445604)
- Pdcd4 (PMID 26369790)
- Pnpla2 (PMID 20068142)
- Pou5f1 (PMID 21681844)
- Trp53 (PMID 39521100)

Sirolimus results in decreased phosphorylation of protein:
- Eif4b (PMID 24304514)
- EIF4BP1 (PMID 34536393)
- Eif4ebp1 (PMID 21321189)
- Klf6 (PMID 16611854)
- Mtor (PMID 18640276)
- Ptk2 (PMID 19922502)
- Rps6 (PMID 20038814)
- Rps6kb1 (PMID 16537399)

Sirolimus results in decreased activity of protein:
- Casp3, Casp9 (PMID 18097008)
- Cdk1 (PMID 7503980)
- Flt3l (PMID 12531798)
- Mtor (PMID 19567381)
- Rps6kb1 (PMID 19246562)

Sirolimus results in increased activity of protein:
- Casp3 (PMID 14502240)
- F3 (PMID 19567381)
- Mtor (PMID 19151764)
- Nfe2l2 (PMID 30203046)
- Nr3c1 (PMID 15697228)
- Ppp2ca (PMID 26046303)

Sirolimus results in increased phosphorylation of protein:
- Mapk1, Mapk3 (PMID 18374093)
- Rps6ka2, Rps6ka3 (PMID 19151764)
- Mtor (PMID 34453960)
- Nos3 (PMID 17261647)

Sirolimus results in increased expression of protein modified form:
- Map1lc3b, Mtor, Rps6kb1 (PMID 25884947)
- App (PMID 20542014)

Sirolimus affects the phosphorylation of protein:
- Akt1, Mapk1, Mapk3 (PMID 30905858)

Sirolimus affects the localization of protein:
- Rps6ka1, Rps6ka2, Rps6ka3 (PMID 19151764)

Sirolimus affects the expression of protein:
- Bcl2, Myod1 (PMID 30905858)

Sirolimus analog results in decreased expression of protein:
- Il4, Il5 (PMID 12406821)

Sirolimus results in decreased expression of protein modified form:
- App (PMID 20542014)

Sirolimus results in decreased cleavage of protein:
- Casp12 (PMID 20511674)

Sirolimus analog results in decreased activity of protein:
- Egf (PMID 12406821)

Sirolimus binds to protein:
- Fkbp1a (PMID 7503980)

Sirolimus results in increased expression of:
- Hmox1 (PMID 17003813)

Sirolimus results in increased lipidation of protein:
- Map1lc3b (PMID 29793971)

Sirolimus results in increased stability of protein:
- Pdcd4 (PMID 24304514)

Sirolimus results in increased metabolism of protein mutant form:
- Pmp22 (PMID 20739560)

Sirolimus results in decreased secretion of protein:
- Tnf (PMID 12531798)

Interactions in context:
- Sirolimus inhibits the reaction [Carbon Tetrachloride results in increased expression of ACTA2 protein] (PMID 35405287)
- [Sirolimus binds to FKBP1A protein] which results in increased expression of ACTB mRNA (PMID 7503980)
- [Sirolimus co-treated with Resveratrol] promotes the reaction [TSC2 gene mutant form results in decreased phosphorylation of AKT1 protein] (PMID 24304514)
- Sirolimus inhibits the reaction [AKT1 protein mutant form results in increased phosphorylation of EIF4EBP1 protein] (PMID 15806154)
- Sirolimus inhibits the reaction [[Cadmium Chloride co-treated with TGFB1 protein] results in increased phosphorylation of AKT1 protein] (PMID 28342888)
- Sirolimus inhibits the reaction [Cadmium Chloride results in increased phosphorylation of AKT1 protein] (PMID 24299490)
- Sirolimus inhibits the reaction [[Ethylene Chlorohydrin co-treated with Lipopolysaccharides] results in increased phosphorylation of AKT1 protein] (PMID 31499194)
- Sirolimus inhibits the reaction [Pasteurella multocida toxin results in increased phosphorylation of AKT1 protein] (PMID 26369790)
- Sirolimus inhibits the reaction [Resveratrol results in decreased phosphorylation of AKT1 protein] (PMID 24304514)
- Sirolimus inhibits the reaction [TSC1 gene mutant form results in decreased phosphorylation of AKT1 protein] (PMID 18495876)
- Sirolimus inhibits the reaction [TSC2 gene mutant form results in decreased phosphorylation of AKT1 protein] (PMID 24304514)
- Resveratrol inhibits the reaction [Sirolimus inhibits the reaction [TSC2 gene mutant form results in decreased phosphorylation of AKT1S1 protein]] (PMID 24304514)
- [Sirolimus co-treated with Resveratrol] results in decreased phosphorylation of AKT1S1 protein (PMID 24304514)
- Sirolimus inhibits the reaction [TSC2 gene mutant form results in decreased phosphorylation of AKT1S1 protein] (PMID 24304514)
- Sirolimus inhibits the reaction [Calcitriol inhibits the reaction [Glucose results in decreased expression of ALPL mRNA]] (PMID 33450223)
- Sirolimus inhibits the reaction [IL2 protein results in increased expression of ASNS mRNA] (PMID 11355896)
- Sirolimus inhibits the reaction [OTUD7B protein inhibits the reaction [Doxorubicin results in increased expression of ATG5 protein]] (PMID 36639017)
- Sirolimus inhibits the reaction [IL2 protein results in increased expression of BAD mRNA] (PMID 11355896)
- Sirolimus inhibits the reaction [Particulate Matter results in increased expression of BAX protein] (PMID 38237716)
- Sirolimus inhibits the reaction [SIRT4 protein inhibits the reaction [Doxorubicin results in increased expression of BAX protein]] (PMID 35134463)
- Sirolimus inhibits the reaction [sophoricoside inhibits the reaction [1-Methyl-4-phenylpyridinium results in increased expression of BAX protein]] (PMID 37741537)
- Sirolimus inhibits the reaction [triethylene glycol dimethacrylate results in increased expression of BAX protein] (PMID 33684387)
- [Sirolimus results in decreased activity of RPS6KB1 protein] which results in increased expression of BAX mRNA (PMID 19922502)
- [Sirolimus results in decreased activity of RPS6KB1 protein] which results in increased expression of BAX protein (PMID 19922502)
- [Sirolimus co-treated with IL2 protein] results in increased expression of BCL2 mRNA (PMID 11355896)
- Sirolimus inhibits the reaction [Particulate Matter results in decreased expression of BCL2 protein] (PMID 38237716)
- Sirolimus inhibits the reaction [SIRT4 protein inhibits the reaction [Doxorubicin results in decreased expression of BCL2 protein]] (PMID 35134463)
- Sirolimus inhibits the reaction [sophoricoside inhibits the reaction [1-Methyl-4-phenylpyridinium results in decreased expression of BCL2 protein]] (PMID 37741537)
- [Sirolimus co-treated with IL2 protein] results in decreased expression of BCL2A1A mRNA (PMID 11355896)
- [Sirolimus co-treated with IL2 protein] results in increased expression of BCL2L1 mRNA (PMID 11355896)
- Sirolimus inhibits the reaction [Lipopolysaccharides results in increased expression of BCL2L1 protein] (PMID 18789402)
- Sirolimus inhibits the reaction [BDNF protein results in increased expression of PPP1R1B mRNA] (PMID 17209049)
- Sirolimus inhibits the reaction [BDNF protein results in increased expression of PPP1R1B protein] (PMID 17209049)
- Sirolimus inhibits the reaction [Creatine results in increased expression of BDNF protein] (PMID 33022268)
- Sirolimus inhibits the reaction [Ketamine results in increased expression of BDNF protein] (PMID 33022268)
- Sirolimus inhibits the reaction [[Particulate Matter co-treated with Rotenone] results in decreased expression of BECN1 protein] (PMID 33823232)
- Sirolimus inhibits the reaction [phenanthrene results in decreased expression of BECN1 mRNA] (PMID 34453960)
- Sirolimus inhibits the reaction [SIRT4 protein inhibits the reaction [Doxorubicin results in increased expression of BECN1 protein]] (PMID 35134463)
- Sirolimus promotes the reaction [Trichloroethylene results in increased expression of BECN1 protein] (PMID 36849104)
- Sirolimus inhibits the reaction [Calcitriol inhibits the reaction [Glucose results in decreased expression of BGLAP mRNA]] (PMID 33450223)
- [Sirolimus results in decreased activity of RPS6KB1 protein] which results in increased expression of BID mRNA (PMID 19922502)
- [Sirolimus results in decreased activity of RPS6KB1 protein] which results in increased expression of BID protein (PMID 19922502)
- Sirolimus inhibits the reaction [IL2 protein results in increased expression of BNIP3 mRNA] (PMID 11355896)
- Sirolimus inhibits the reaction [IL2 protein results in increased expression of BTK mRNA] (PMID 11355896)
- Sirolimus inhibits the reaction [Carbon Tetrachloride results in increased expression of and results in increased cleavage of CASP1 protein] (PMID 35405287)
- Sirolimus inhibits the reaction [Particulate Matter results in increased expression of CASP1 protein] (PMID 38237716)
- Sirolimus inhibits the reaction [Trichloroethylene results in increased expression of CASP1 mRNA] (PMID 36849104)
- [2-(2-amino-3-methoxyphenyl)-4H-1-benzopyran-4-one co-treated with Sirolimus] inhibits the reaction [Cadmium Chloride results in increased cleavage of CASP3 protein] (PMID 26046303)
- Sirolimus inhibits the reaction [Cadmium Chloride results in increased activity of CASP3 protein] (PMID 24299490, 30030080)
- Sirolimus inhibits the reaction [Cadmium Chloride results in increased cleavage of CASP3 protein] (PMID 26046303)
- Sirolimus inhibits the reaction [gelsenicine results in increased cleavage of CASP3 protein] (PMID 35588915)
- Sirolimus inhibits the reaction [Particulate Matter results in increased expression of CASP3 protein] (PMID 38237716)
- Sirolimus inhibits the reaction [[Rotenone co-treated with Particulate Matter] results in increased cleavage of CASP3 protein] (PMID 33823232)
- Sirolimus inhibits the reaction [TGFB1 protein inhibits the reaction [Cadmium Chloride results in increased expression of CASP3 protein]] (PMID 28342888)
- Sirolimus inhibits the reaction [triethylene glycol dimethacrylate results in increased cleavage of CASP3 protein] (PMID 33684387)
- Sirolimus promotes the reaction [Alpha-Amanitin results in increased cleavage of CASP3 protein] (PMID 35175747)
- Sirolimus promotes the reaction [Cadmium results in increased cleavage of CASP3 protein] (PMID 29111403)
- Sirolimus inhibits the reaction [Cadmium Chloride results in increased cleavage of CASP7 protein] (PMID 26046303)
- Sirolimus inhibits the reaction [TGFB1 protein inhibits the reaction [Cadmium Chloride results in increased expression of CASP8 protein]] (PMID 28342888)
- Sirolimus inhibits the reaction [TGFB1 protein inhibits the reaction [Cadmium Chloride results in increased expression of CASP9 protein]] (PMID 28342888)
- Sirolimus inhibits the reaction [KITL protein results in increased expression of CCND3 protein] (PMID 10849422)
- Sirolimus inhibits the reaction [IL2 protein results in decreased expression of CCNI mRNA] (PMID 11355896)
- CD38 gene mutant form promotes the reaction [Sirolimus results in increased expression of MAP1LC3B protein] (PMID 24445604)
- CD38 mutant form inhibits the reaction [Sirolimus results in decreased expression of SQSTM1 protein] (PMID 24238063)
- Sirolimus inhibits the reaction [IL2 protein results in increased expression of CDK1 mRNA] (PMID 11355896)
- [Sirolimus co-treated with TGFB1 protein] affects the localization of CDK2 protein (PMID 14979923)
- [Sirolimus co-treated with TGFB1 protein] promotes the reaction [CDKN1B protein binds to CDK2 protein] (PMID 14979923)
- [Sirolimus co-treated with TGFB1 protein] results in decreased activity of CDK2 protein (PMID 14979923)
- [TGFB1 protein co-treated with Sirolimus] promotes the reaction [CDK2 protein binds to CDKN1B protein] (PMID 12417722)
- Sirolimus inhibits the reaction [arsenite results in increased expression of CDKN1A protein] (PMID 23396362)
- [Sirolimus co-treated with TGFB1 protein] affects the localization of CDKN1B protein (PMID 14979923)
- Sirolimus inhibits the reaction [Endrin results in increased expression of CEBPD mRNA] (PMID 34801515)
- Sirolimus inhibits the reaction [[Ethylene Chlorohydrin co-treated with Lipopolysaccharides] results in increased expression of CIDEC mRNA] (PMID 31499194)
- Sirolimus inhibits the reaction [Carbon Tetrachloride results in increased expression of COL1A1 protein] (PMID 35405287)
- [Sirolimus results in decreased activity of MTOR protein] inhibits the reaction [Resveratrol inhibits the reaction [Lipopolysaccharides results in increased phosphorylation of and results in increased activity of CREB1 protein]] (PMID 22363816)
- Sirolimus affects the reaction [triethylene glycol dimethacrylate affects the activity of CS protein] (PMID 33684387)
- Sirolimus inhibits the reaction [CSF1 protein results in increased phosphorylation of EIF4EBP1 protein] (PMID 14502240)
- Sirolimus inhibits the reaction [CSF1 protein results in increased phosphorylation of RPS6 protein] (PMID 14502240)
- Sirolimus inhibits the reaction [Tacrolimus inhibits the reaction [[Tetradecanoylphorbol Acetate co-treated with Calcimycin] results in increased expression of CSF2 protein]] (PMID 1376361)
- PDCD4 mutant form inhibits the reaction [Sirolimus inhibits the reaction [Pasteurella multocida toxin results in increased expression of CTSK mRNA]] (PMID 26369790)
- Sirolimus inhibits the reaction [Pasteurella multocida toxin results in increased activity of CTSK protein] (PMID 26369790)
- Sirolimus inhibits the reaction [Pasteurella multocida toxin results in increased expression of CTSK mRNA] (PMID 26369790)
- Sirolimus inhibits the reaction [arsenite results in increased expression of DDIT3 protein] (PMID 22215663)
- Sirolimus inhibits the reaction [Hydrogen Peroxide results in increased expression of DDIT3 protein] (PMID 11145585)
- Sirolimus inhibits the reaction [Ketamine results in increased expression of DLG4 protein] (PMID 33022268)
- Sirolimus inhibits the reaction [Carbon Tetrachloride results in increased expression of and results in increased cleavage of DNM1L protein] (PMID 35405287)
- [TGFB1 protein co-treated with Sirolimus] results in decreased expression of E2F1 protein (PMID 12417722)
- AG 1879 inhibits the reaction [Sirolimus results in increased phosphorylation of EGFR protein] (PMID 19151764)
- Sirolimus results in increased phosphorylation of and results in increased activity of EGFR protein (PMID 19151764)
- [Sirolimus results in increased phosphorylation of and results in increased activity of EGFR protein] which results in increased phosphorylation of MAPK1 protein (PMID 19151764)
- [Sirolimus results in increased phosphorylation of and results in increased activity of EGFR protein] which results in increased phosphorylation of MAPK3 protein (PMID 19151764)
- [Sirolimus results in increased phosphorylation of and results in increased activity of SRC protein] which results in increased phosphorylation of EGFR protein (PMID 19151764)
- [Resveratrol co-treated with Sirolimus] inhibits the reaction [TSC2 gene mutant form results in increased phosphorylation of EIF4B protein] (PMID 24304514)
- [Sirolimus co-treated with Resveratrol] results in decreased phosphorylation of EIF4B protein (PMID 24304514)
- Sirolimus inhibits the reaction [sodium arsenite results in increased phosphorylation of EIF4B protein] (PMID 21268130)
- Sirolimus inhibits the reaction [TSC2 gene mutant form results in increased phosphorylation of EIF4B protein] (PMID 24304514)
- Sirolimus inhibits the reaction [Cadmium Chloride results in increased phosphorylation of EIF4EBP1 protein] (PMID 24299490)
- Sirolimus inhibits the reaction [Polystyrenes analog results in increased phosphorylation of EIF4EBP1 protein] (PMID 36709824)
- Sirolimus inhibits the reaction [TNF protein results in increased phosphorylation of EIF4EBP1 protein] (PMID 14502240)
- Sirolimus inhibits the reaction [TNFSF11 protein results in increased phosphorylation of EIF4EBP1 protein] (PMID 14502240)
- Sirolimus results in decreased phosphorylation of and results in increased activity of EIF4EBP1 protein (PMID 8599949)
- Tacrolimus inhibits the reaction [Sirolimus results in decreased phosphorylation of and results in increased activity of EIF4EBP1 protein] (PMID 8599949)
- PPARD protein affects the reaction [[Sirolimus co-treated with HRAS protein] results in decreased expression of ERN1 protein] (PMID 24898257)
- [Sirolimus co-treated with HRAS protein] results in decreased expression of ERN1 protein (PMID 24898257)
- Sirolimus inhibits the reaction [[Ethylene Chlorohydrin co-treated with Lipopolysaccharides] results in increased expression of FGF21 mRNA] (PMID 31499194)
- immunomycin inhibits the reaction [Sirolimus binds to FKBP1A protein] (PMID 7503980)
- [Sirolimus binds to FKBP1A protein] which results in decreased expression of IL2RG mRNA (PMID 12531798)
- [Sirolimus binds to FKBP1A protein] which results in decreased expression of IL2RG protein (PMID 12531798)
- [Sirolimus binds to FKBP1A protein] which results in decreased expression of IL4R mRNA (PMID 12531798)
- [Sirolimus binds to FKBP1A protein] which results in decreased expression of IL4R protein (PMID 12531798)
- Sirolimus affects the localization of and results in increased lipidation of GABARAPL1 protein (PMID 15888080)
- Sirolimus inhibits the reaction [Dronabinol promotes the reaction [4-iodo-2,5-dimethoxyphenylisopropylamine results in increased activity of GNAI1 protein]] (PMID 29748632)
- Sirolimus inhibits the reaction [Dronabinol promotes the reaction [4-iodo-2,5-dimethoxyphenylisopropylamine results in increased activity of GNAI3 protein]] (PMID 29748632)
- Sirolimus inhibits the reaction [Dronabinol promotes the reaction [4-iodo-2,5-dimethoxyphenylisopropylamine results in increased activity of GNAZ protein]] (PMID 29748632)
- Sirolimus inhibits the reaction [Ethylene Chlorohydrin promotes the reaction [Lipopolysaccharides results in increased activity of GPT protein]] (PMID 31499194)
- Sirolimus inhibits the reaction [TSC1 gene mutant form results in decreased phosphorylation of GSK3B protein] (PMID 18495876)
- Sirolimus inhibits the reaction [cyanoginosin LR results in increased expression of HIF1A protein] (PMID 36115647)
- Sirolimus inhibits the reaction [Polystyrenes analog results in increased expression of HIF1A protein] (PMID 36709824)
- PPARD protein affects the reaction [[Sirolimus co-treated with HRAS protein] results in decreased expression of HSPA5 protein] (PMID 24898257)
- [Sirolimus co-treated with HRAS protein] results in decreased expression of HSPA5 protein (PMID 24898257)
- Sirolimus inhibits the reaction [Ketoglutaric Acids results in increased expression of IBSP protein] (PMID 31051157)
- Sirolimus inhibits the reaction [Lipopolysaccharides results in increased secretion of IFNG protein] (PMID 21600178)
- Sirolimus inhibits the reaction [IL2 protein results in increased expression of IGF1 mRNA] (PMID 11355896)
- [Sirolimus co-treated with Ionomycin co-treated with Tetradecanoylphorbol Acetate] results in decreased expression of IL10 protein (PMID 15588918)
- Sirolimus inhibits the reaction [Ethylene Chlorohydrin promotes the reaction [Lipopolysaccharides results in increased expression of IL10 mRNA]] (PMID 31499194)
- Sirolimus inhibits the reaction [IL4 protein results in increased expression of [IL12A protein binds to IL12B protein]] (PMID 12531798)
- Sirolimus inhibits the reaction [Trichloroethylene results in increased expression of IL17A protein] (PMID 36849104)
- Sirolimus inhibits the reaction [Particulate Matter results in increased expression of IL18 protein] (PMID 38237716)
- Sirolimus inhibits the reaction [Carbon Tetrachloride results in increased expression of and results in increased cleavage of IL1B protein] (PMID 35405287)
- Sirolimus inhibits the reaction [Ethylene Chlorohydrin promotes the reaction [Lipopolysaccharides results in increased expression of IL1B mRNA]] (PMID 31499194)
- Sirolimus inhibits the reaction [Particulate Matter results in increased expression of IL1B protein] (PMID 38237716)
- Sirolimus inhibits the reaction [Poloxalene results in increased expression of IL1B protein] (PMID 36799065)
- Sirolimus inhibits the reaction [[Rotenone co-treated with Particulate Matter] results in increased expression of IL1B mRNA] (PMID 33823232)
- Sirolimus inhibits the reaction [Trichloroethylene results in increased expression of IL1B mRNA] (PMID 36849104)
- [Sirolimus results in decreased activity of MTOR protein] inhibits the reaction [Resveratrol inhibits the reaction [Lipopolysaccharides results in increased expression of IL1B mRNA]] (PMID 22363816)
- [Sirolimus results in decreased activity of MTOR protein] inhibits the reaction [Resveratrol inhibits the reaction [Lipopolysaccharides results in increased expression of IL1B protein]] (PMID 22363816)
- [Sirolimus co-treated with Ionomycin co-treated with Tetradecanoylphorbol Acetate] results in increased expression of IL2 protein (PMID 15588918)
- Sirolimus inhibits the reaction [IL2 protein results in increased expression of MCM2 mRNA] (PMID 11355896)
- Sirolimus inhibits the reaction [IL2 protein results in increased expression of MCM7 mRNA] (PMID 11355896)
- Sirolimus inhibits the reaction [IL2 protein results in increased expression of PCNA mRNA] (PMID 11355896)
- Sirolimus inhibits the reaction [IL2 protein results in increased phosphorylation of RPS6 protein] (PMID 1614535)
- Tacrolimus inhibits the reaction [Sirolimus inhibits the reaction [IL2 protein results in increased phosphorylation of RPS6 protein]] (PMID 1614535)
- Sirolimus inhibits the reaction [Tacrolimus inhibits the reaction [[Tetradecanoylphorbol Acetate co-treated with Calcimycin] results in increased expression of IL3 protein]] (PMID 1376361)
- [Sirolimus co-treated with Ionomycin co-treated with Tetradecanoylphorbol Acetate] results in decreased expression of IL4 protein (PMID 15588918)
- Sirolimus inhibits the reaction [[Rotenone co-treated with Particulate Matter] results in increased expression of IL6 mRNA] (PMID 33823232)
- Sirolimus inhibits the reaction [INS1 protein results in increased phosphorylation of RPS6KB1 protein] (PMID 20880397)
- Sirolimus inhibits the reaction [Pasteurella multocida toxin results in increased phosphorylation of JUN protein] (PMID 26369790)
- Sirolimus inhibits the reaction [KITL protein results in increased phosphorylation of RB1 protein] (PMID 10849422)
- Sirolimus promotes the reaction [cypermethrin results in decreased expression of LIF protein] (PMID 37011868)
- Sirolimus promotes the reaction [Isoproterenol results in increased phosphorylation of LIPE protein] (PMID 21042876)
- Sirolimus inhibits the reaction [Carbon Tetrachloride results in increased lipidation of MAP1LC3B protein] (PMID 35405287)
- Sirolimus inhibits the reaction [SIRT4 protein inhibits the reaction [Doxorubicin results in increased lipidation of MAP1LC3B protein]] (PMID 35134463)
- Sirolimus inhibits the reaction [VCP protein mutant form results in decreased expression of MAP1LC3B protein] (PMID 25884947)
- Sirolimus promotes the reaction [Ethanol results in increased lipidation of MAP1LC3B protein] (PMID 36708882)
- Sirolimus promotes the reaction [Tunicamycin results in increased lipidation of MAP1LC3B protein] (PMID 29793971)
- [2-(2-amino-3-methoxyphenyl)-4H-1-benzopyran-4-one co-treated with Sirolimus] inhibits the reaction [Cadmium Chloride results in increased phosphorylation of MAPK1 protein] (PMID 26046303)
- AG 1879 inhibits the reaction [Sirolimus results in increased phosphorylation of MAPK1 protein] (PMID 19151764)
- Sirolimus inhibits the reaction [Cadmium Chloride results in increased phosphorylation of MAPK1 protein] (PMID 26046303)
- [Sirolimus results in decreased activity of MTOR protein] inhibits the reaction [Resveratrol inhibits the reaction [Lipopolysaccharides results in increased phosphorylation of MAPK1 protein]] (PMID 22363816)
